Pathway figure: Systems-Based Analyses of Brain Regions Functionally Impacted in Parkinson's Disease Reveals Underlying Causal Mechanisms
Paper: Systems-Based Analyses of Brain Regions Functionally Impacted in Parkinson's Disease Reveals Underlying Causal Mechanisms. Brigit E. Riley, et al. PLoS One. 2014;9(8):e102909. PMC4149353, F5
Text mining of the figure suggests these Homo sapiens genes: AN, ADAP2, OAP, VAMP2

Caption: (a) Overlap between proteins and differentially expressed genes in striatum, as measured by mass spectrometry and microarray technologies. The overlap of upregulated proteins/genes is shown on the left, the overlap of downregulated proteins/genes on the right. (b) Overlap between proteins and differentially expressed genes in PD cortex, as measured by proteomics and microarray technologies. The overlap of upregulated proteins/genes is shown on the left, the overlap of downregulated proteins/genes on the right. (c) Oxidative phosphorylation pathway. The most significantly enriched upregulated pathway for PD cortex based on proteomics data. Red thermometers represent proteins with increased abundance. (d) Regulation of CDK5 in presynaptic signaling. The most significantly enriched downregulated pathway for PD cortex based on proteomics data. Blue thermometers represent proteins with decreased abundance.
